L-valine biosynthesis in Dinoroseobacter shibae (strain DSM 16493 / NCIMB 14021 / DFL 12)

Class: Amino-acid biosynthesis

Sub-pathway: L-valine from pyruvate
Step 2 of 4: Ketol-acid reductoisomerase (NADP(+)), gene ilvC (Dshi_2396), UniProt A8LS39, EC 1.1.1.86
  (2R)-2,3-dihydroxy-3-methylbutanoate + NADP(+) = (2S)-2-acetolactate + NADPH + H(+) [RHEA:22068]
  (2R,3R)-2,3-dihydroxy-3-methylpentanoate + NADP(+) = (S)-2-ethyl-2-hydroxy-3-oxobutanoate + NADPH + H(+) [RHEA:13493]
  Cofactors: Mg(2+)
  Function: Involved in the biosynthesis of branched-chain amino acids (BCAA). Catalyzes an alkyl-migration followed by a ketol-acid reduction of (S)-2-acetolactate (S2AL) to yield (R)-2,3-dihydroxy-isovalerate. In the isomerase reaction, S2AL is rearranged via a Mg-dependent methyl migration to produce 3-hydroxy-3-methyl-2-ketobutyrate (HMKB). In the reductase reaction, this 2-ketoacid undergoes a metal-dependent reduction by NADPH to yield (R)-2,3-dihydroxy-isovalerate.
  Evidence for the pathway: by sequence model
Step 3 of 4: Dihydroxy-acid dehydratase, gene ilvD (Dshi_0129), UniProt A8LKN5, EC 4.2.1.9
  (2R)-2,3-dihydroxy-3-methylbutanoate => 3-methyl-2-oxobutanoate + H2O [RHEA:24809]
  (2R,3R)-2,3-dihydroxy-3-methylpentanoate => (S)-3-methyl-2-oxopentanoate + H2O [RHEA:27694]
  Cofactors: [2Fe-2S] cluster, Mg(2+)
  Function: Functions in the biosynthesis of branched-chain amino acids. Catalyzes the dehydration of (2R,3R)-2,3-dihydroxy-3-methylpentanoate (2,3-dihydroxy-3-methylvalerate) into 2-oxo-3-methylpentanoate (2-oxo-3-methylvalerate) and of (2R)-2,3-dihydroxy-3-methylbutanoate (2,3-dihydroxyisovalerate) into 2-oxo-3-methylbutanoate (2-oxoisovalerate), the penultimate precursor to L-isoleucine and L-valine, respectively.
  Evidence for the pathway: by sequence model
